Pyrroloquinoline quinone biosynthesis in Rhodopseudomonas palustris (strain BisB5)

Class: Cofactor biosynthesis

Member: Coenzyme PQQ synthesis protein B, gene pqqB (RPD_2030), UniProt Q139H4
  Function: May be involved in the transport of PQQ or its precursor to the periplasm.
  Evidence for the pathway: by sequence model
Member: PqqA binding protein, gene pqqD (RPD_2032), UniProt Q139H2
  Function: Functions as a PqqA binding protein and presents PqqA to PqqE, in the pyrroloquinoline quinone (PQQ) biosynthetic pathway.
  Evidence for the pathway: by sequence model
